One subsystem of Bordbar2011_HumanErythrocyte_MetabolicNetwork (BioModels MODEL1106080000), a genome-scale metabolic model of Homo sapiens: 4 reactions and 3 genes.

1. Adenosine deaminase, EC 3.5.4.4
   Adenosine + H+ + H2O => Inosine + Ammonium  (cytoplasm)
   Genes: Ada.1

2. purine-nucleoside phosphorylase (Inosine), EC 2.4.2.1, 2.4.2.15
   Inosine + Phosphate <=> Hypoxanthine + alpha-D-Ribose 1-phosphate  (cytoplasm)
   Genes: Np.1

3. purine-nucleoside phosphorylase (Guanosine), EC 2.4.2.1, 2.4.2.15
   Guanosine + Phosphate <=> Guanine + alpha-D-Ribose 1-phosphate  (cytoplasm)
   Genes: Np.1

4. 5'-nucleotidase (IMP), EC 3.1.3.5, 3.1.3.99
   H2O + IMP => Inosine + Phosphate  (cytoplasm)
   Genes: Nt5C2.1

Subsystem: Purine Catabolism